Text mining of the figure suggests these Homo sapiens genes: TKT, TALDO1, CBS, QPRT

Paper: PMC6668592
Pathway figure: GC/MS and LC/MS-based Tissue Metabolomic Analysis Detected Increased Levels of Antioxidant Metabolites in Colorectal Cancer
